RIMS1
Organism: Homo sapiens
Identifier: Q86UR5
Protein name: Regulating synaptic membrane exocytosis protein 1

Regulation collected from pathway and interaction resources:
- RAB3A (Ras-related protein Rab-3A) activates RIMS1 [HINT, HPRD, KEGG, Wang; PMID 11343654, 37207277, 12578829]
- RAPGEF4 (Rap guanine nucleotide exchange factor 4) activates RIMS1 [CA1, Cui2007, Wang; PMID 1105653, 11056535]
- RIMBP2 (RIMS-binding protein 2) inhibits RIMS1 [LMPID, SIGNOR; PMID 10748113, 11988172]
- TSPOAP1 (Peripheral-type benzodiazepine receptor-associated protein 1) inhibits RIMS1 [LMPID, SIGNOR; PMID 10748113, 11988172]
- CAMK2A (Calcium/calmodulin-dependent protein kinase type II subunit alpha) activates RIMS1 [SIGNOR, iPTMnet; PMID 12871946]
- PRKACA (cAMP-dependent protein kinase catalytic subunit alpha) activates RIMS1 [CA1, Cui2007, Wang; PMID 14532002]
- RIMBP3 (RIMS-binding protein 3A) inhibits RIMS1 [SIGNOR; PMID 11988172]
- RIMBP3B (RIMS-binding protein 3B) inhibits RIMS1 [SIGNOR; PMID 11988172]
- RIMBP3C (RIMS-binding protein 3C) inhibits RIMS1 [SIGNOR; PMID 11988172]
- SYT1 (Synaptotagmin-1) activates RIMS1 [HPRD, Wang; PMID 11438520]
- Signalling regulators without a cited paper, each activates RIMS1: CPLX1, SLC17A7, SLC18A2, SLC18A3, STXBP1 [Wang]
- E2F4 (Transcription factor E2F4) regulates transcription of RIMS1 [HTRIdb; PMID 17531812]
- hsa-miR-122a;hsa-miR-122 targets the mRNA of RIMS1 [miRTarBase; PMID 38144299]
- Phosphorylation at Ser242 by CAMK2A [SIGNOR; PMID 12871946]
- Phosphorylation at Ser288 by CAMK2A [SIGNOR; PMID 12871946]
- Binding partners, no direction known: ABL1 [DOMINO, SPIKE; PMID 17474147]; ERC2 [BioGRID, HINT, HPRD; PMID 14734538, 12163476, 37207277]; FYN [DOMINO, HINT, SPIKE; PMID 17474147, 37207277]; NCK1 [DOMINO, SPIKE; PMID 17474147]

Intercellular roles and location: intracellular, plasma membrane
SIGNOR pathways: Neurotransmitters release